3-deoxy-D-manno-octulosonate biosynthesis in Wolinella succinogenes (strain ATCC 29543 / DSM 1740 / CCUG 13145 / JCM 31913 / LMG 7466 / NCTC 11488 / FDC 602W) (Vibrio succinogenes)

Class: Carbohydrate biosynthesis

Sub-pathway: 3-deoxy-D-manno-octulosonate from D-ribulose 5-phosphate
Step 2 of 3: 2-dehydro-3-deoxyphosphooctonate aldolase, gene kdsA (WS0294), UniProt Q7MAF1, EC 2.5.1.55
  D-arabinose 5-phosphate + phosphoenolpyruvate + H2O = 3-deoxy-alpha-D-manno-2-octulosonate-8-phosphate + phosphate [RHEA:14053]
  Location: Cytoplasm
  Evidence for the pathway: by sequence model
